A logical model


Species
- Tout velu: symbol Ttv; levels 0-1; fixed. The production of heparan sulfate proteoglycans (HSPG) involved in WG movement, such as Dally and Dally-like (DLP), requires Tout-velu (TTV), a heparan sulphate copolymerase. In the absence of TTV activity, WG is seen only in expressing cells, indicating that WG does not move beyond its production site. HSPGs are needed for WG to reach distant target cells, while TTV is required for the proper diffusion of the cholesterol- modified, membrane-associated HH-Np (Bornemann et al., 2004; Han et al., 2004; Lin et Perrimon, 2000).
- Wf: levels 0-1; fixed. Wingful or Notum is a secreted extracellular antagonist that regulates patterning processes depending on long-range WG signaling. Loss of WF function causes a gain of WG activity. A gain of function causes a loss of WG signaling. WF presumably inhibits the activity of a co-receptor component, such as Dally or Dally-like (DLP) proteoglycans that appear to participate in WG reception (Lin and Perrimon 1999; Tsuda et al., 1999; Baeg et al., 2001). WF may inhibit such receptor components via its presumptive esterase activity, by modifying Dally glycosaminoglycan chains. (Gerlitz et al., 2002).
- dally-like: symbol Dlp; levels 0-1. The heparan sulfate proteoglycan Dally and DLP are the substrates for TTV and are involved in WG movement signalling. In the wing imaginal discs, WG acts as a morphogen because it is organized in an extracellular protein gradient and activates the expression of target genes in a dose-dependent manner (Zecca et al., 1996; Neumann and Cohen, 1997). WG binds tightly to glycosaminoglycans and appears to interact with DLP, raising the possibility that DLP is also involved in shaping the gradient of extracellular WG. Experimental observations shows a high level of WG accumulation in wing discs over-
- division abnormally delayed: symbol Dally; levels 0-1. In Drosophila, there are two heparan sulfate proteoglycan (HSPG), division abnormally delayed DALLY and DLP. DALLY and DLP are the substrates for TTV and are involved in WG signalling. In the wing imaginal discs, WG acts as a morphogen. It is organized in an extracellular protein gradient and activates the expression of target genes in a dose-dependent manner (Zecca et al., 1996; Neumann and Cohen, 1997). WG binds tightly to glycosaminoglycans (Riechmann et al., 1996).
- External Wg: symbol Wg; levels 0-1; fixed. WG level is provided as an initial self-sustained condition, which represents the presence of external WG signal. WG expression is limited to the anterior domain (Azpiazu et al. 1996). Ectopic WG causes only a small reduction in bap expression. Ectopic WG in HH mutant results in almost no bap expression. Ventral FB needs WG for its specification and loss of WG leads to the expansion of dorsolateral FB, with an ectopic srp expression (Riechmann et al. 1998). WG is needed for the induction of heart and dorsal muscle progenitors (Wu et al., 1995; Azpiazu et al., 1996; Carmena et al., 1998). WG ac
- Frizzled: symbol Fz; levels 0-1. WG can associate with members of the Frizzled family of seven transmembrane-domain receptors. Frizzled proteins are receptors for WG and functions upstream of Dishevelled, recruiting this cytoplasmic protein to the cell membrane (Bhanot et al., 1996).
- Arrow: symbol Arr; levels 0-1. Arrow encodes an LDL-receptor related protein essential for Wingless signalling. FZ and Arrow have similar roles in the reception of WG signal and they act together as in a receptor complex. Secreted Wingless initiates signaling through the Frizzled family of receptors and Arrow. This leads to the phosphorylation of Dishevelled. (Wehrli et al., 2000; Tamai et al., 2000, Seto et al., 2004)
- boca: symbol Boca; levels 0-1; fixed. WG requires two transmembrane receptors, Arrow, a member of the LDLR family, and either Frizzled or Fz2 (Bhat, 1998; Bhanot et al., 1999; Chen and Struhl, 1999; Wehrli et al., 2000). Experimental localization of Boca and epistasis experiments suggest a potential role for Boca in the processing and/or transport of one of these receptors. (Axelrod et al., 1998).
- naked cuticle: symbol Nkd; levels 0-1; fixed. NKD regulates embryonic WG activity by acting as an inducible antagonist of the WG transduction component DSH (Rousset et al., 2001). Unexpectedly, NKD plays no discernible role at later stages of development, such as during the patterning of imaginal discs (Zeng et al., 2000). NKD is also used during embryonic patterning as the intracellular feedback antagonist, where WG functions at short range.
- Dishevelled: symbol Dsh; levels 0-1. The binding of WG to its receptors induces the phosphorylation of the cytoplasmic protein Dishevelled (DSH). DSH, an essential protein for WG signalling, inhibits constitutive repressors of WG signalling. Phosphorylated DSH inhibits a multiprotein complex that includes Axin, Zeste-White-3, and Adenomatous Polyposis Coli (APC). In the presence of WG ligand, DSH inhibits the phosphorylation of Armadillo, thereby stabilizing it. Accumulation of Armadillo mediates the induction of WG target genes. (Klingensmith et al., 1994, Yanagawa et al., 1995, Seto et al., 2004).
- Axin: levels 0-1. Axin knockout produces phenotypes that are similar to over-expression of the Drosophila WG. Over-expression of Axin produces phenotypes similar to loss of WG. Together, Axin, APC and Zeste-white 3 form a protein complex, which signals ARM for destruction by the proteasome. Axin is proposed to function as a scaffold that brings Zeste-White 3 and Armadillo together. This facilitates the phosphorylation of Armadillo, which is subsequently ubiquitinilated and degraded. In the presence of WG ligand, DSH inhibits the phosphorylation of ARM by the complex APC/SGG/Axin, thereby stabilizing it. (Ikeda
- Zeste white 3: symbol Sgg; levels 0-1. Shaggy phosphorylates ARM in the absence of WG signalling (Aberle et al., 1997, Sakanaka et al., 1998, Seto et al., 2004).
- Adenomatous Polyposis Coli: symbol APC; levels 0-1. APC is a component of the WG pathway functioning as a negative regulator in signal transduction. The cytoplasmic localization of ARM is regulated by phosphorylation. SGG, a serine threonine kinase, lies upstream of ARM, and positively regulates the phosphorylation of ARM, while APC is a member of this complex. This complex leads to the degradation of ARM in the absence of WG signalling (Seto et al., 2004).
- CK1alpha: levels 0-1. RNAi knockdown of CKI alpha inhibits ARM phosphorylation and degradation, and induces PAN-mediated luciferase expression (Matsubayashi et al., 2004; Yanagawa et al., 2002). CKI alpha RNAi in Drosophila embryos results in a naked cuticle‚ while CKI alpha ectopic expression phenotype is consistent with ectopic WG signalling (Yanagawa et al., 2002). CKI alpha may positively regulate WG signalling by phosphorylating DSH (Matsubayashi et al., 2004; McKay et al., 2001). Alternatively, CKI alpha could exert a positive influence on WG pathway by phosphorylating ARR.
- Proteasome: levels 0-1; fixed. Proteasome complex (26 S in mammalian).
- Homeodomain-interacting protein kinase: symbol Hipk; levels 0-1; fixed. Loss and gain of functions of hipk demonstrates that HIPK plays a positive role in transmission of the WG signal. HIPK can promote ARM stabilization in regions of the wing disc receiving lower levels of WG signalling. Stabilized ARM can induce gene expression of WG targets. HIPK can form a complex with ARM and PAN. HIPK phosphorylates ARM. (Ishitani et al., 1999, Xu et al., 2007).
- Supernumerary limbs: symbol Slmb; levels 0-1; fixed. The protein Supernumerary limbs (SLMB) is a subunit of a multi-protein complex that targets proteins for degradation by the ubiquitin-proteasome pathway (Ko et al., 2002, Smelkinson et al., 2006, 2007).
- Armadillo: symbol Arm; levels 0-1. ARM mediates the induction of WG target genes. Upon WG signaling, ARM is stabilized and accumulates in the cytoplasm, serving as a measure of WG activity (Seto et al., 2004).
- Pangolin/DTcf: symbol Pan; levels 0-1. PAN is the WG effector. It is expressed in heart at stages 10-11. PAN activates eve (Knirr et al., 2001). WG activates slpvia PAN, thereby contributing to the specification of FB (Reichmann, 1998) and VM (Azpiazu et al., 1996). The effect of WG on VM specification takes place after stage 10. (Azpiazu et al., 1996; Riechmann et al; 1998; Knirr et al., 2001; Hosono et al., 2003; Xu et al., 2007).
- Nemo: levels 0-1; fixed. Nemo inhibits the activity of WG in the wing disc patterning (Zeng et al., 2004).
- Legless: symbol Lgs; levels 0-1; fixed. The adaptor protein Legless (LGS) links ARM N-terminal homology domain (NHD) and PYGO, is essential for WG- regulated transcriptional activation (Hoffmans et al. 2007, Carrera et al., 2008, Jessen et al., 2008).
- Nejire: symbol Nej; levels 0-1; fixed. Nejire (NEJ) prevents ARM/PAN complex formation, thereby inhibiting transcription (Waltzer and Bienz, 1998).
- Grochou: symbol Gro; levels 0-1; fixed. PAN protein interacts with co-repressors such as Groucho to keep WG target genes silent in the absence of an active signal (Jessen et al., 2008).
- Hyrax: symbol Hyx; levels 0-1; fixed. The N-terminal region of Hyrax (HYX) directly interacts with the C-terminal region of ARM. HYX plays a key role in mediating the transcriptional output of ARM in response to WG pathway activation. Moreover, the transactivation potential of HYX depends on the recruitment of Pygopus to ARM (Mosimann et al., 2006).
- Pygopus: symbol Pygo; levels 0-1; fixed. Pygopus (PYGO) is essential for the transcriptional activity of ARM during Drosophila development. PYGO is recruited to Drosophila PAN target genes via the LGS-ARM adaptor chain. Drosophila Hyrax is required for nuclear transduction of WG signal and binds directly to the C-terminal region of ARM. Moreover, the transactivation potential of Hyrax depends on the recruitment of Pygopus to ARM. (Carrera et al., 2008, Kessler et al., 2009).
- Targets genes: symbol Targets; levels 0-1. Targets or WG pathway in the mesoderm include: - srp in fat body domain, - tin, slp, doc in the heart domain.

Logical rules
- dally-like: level 1 if Ttv = 1 and Wf = 0; otherwise 0
   inputs: Tout velu (activates), Wf (inhibits)
- division abnormally delayed: level 1 if Ttv = 1 and Wf = 0; otherwise 0
   inputs: Tout velu (activates), Wf (inhibits)
- Frizzled: level 1 if Wg = 1 and Boca = 1; otherwise 0
   inputs: External Wg (activates), boca (activates)
- Arrow: level 1 if Wg = 1; otherwise 0
   inputs: External Wg (activates)
- Dishevelled: level 1 if Fz = 0 and Arr = 1 and Nkd = 0 or Fz = 1 and Nkd = 0; otherwise 0
   inputs: Frizzled (activates), Arrow (activates), naked cuticle (inhibits)
- Axin: level 1 if Dsh = 0; otherwise 0
   inputs: Dishevelled (inhibits)
- Zeste white 3: level 1 if Dsh = 0; otherwise 0
   inputs: Dishevelled (inhibits)
- Adenomatous Polyposis Coli: level 1 if Dsh = 0; otherwise 0
   inputs: Dishevelled (inhibits)
- CK1alpha: otherwise 0
- Armadillo: level 1 if Axin = 0 and Sgg = 0 and APC = 0 and CK1alpha = 1 and Proteasome = 0 and Hipk = 1 or Axin = 0 and Sgg = 0 and APC = 0 and CK1alpha = 1 and Proteasome = 1 and Hipk = 1 and Slmb = 0; otherwise 0
   inputs: Axin (inhibits), Zeste white 3 (inhibits), Adenomatous Polyposis Coli (inhibits), CK1alpha (activates), Proteasome (inhibits), Homeodomain-interacting protein kinase (activates), Supernumerary limbs (inhibits)
- Pangolin/DTcf: level 1 if Arm = 1 and Nemo = 0; otherwise 0
   inputs: Armadillo (activates), Nemo (inhibits)
- Targets genes: level 1 if Pan = 1 and Lgs = 1 and Nej = 1 and Gro = 0 and Hyx = 1 and Pygo = 1; otherwise 0
   inputs: Pangolin/DTcf (activates), Legless (activates), Nejire (activates), Grochou (inhibits), Hyrax (activates), Pygopus (activates)

This is Wg pathway 11 06 2013 (SBML model, repository sybila/biodivine-boolean-models).



In the absence of WG, the protein complex composed by Axin, Shaggy (SGG or ZW3) and APC sequesters and ubiquitinilates Armadillo, leading to a Slmb-dependant degradation by the proteasome. In the absence of ARM, PAN binds to GRO to repress WG targets. Binding of Wingless to Arrow (ARR) or Frizzled (FZ) triggers a set of reactions, starting with the activation of Dishevelled, which in turn inhibits the AXN-SGG-APC complex. This leads (with the help of HIPK) to the accumulation and the stabilisation of ARM. Next, ARM translocates into the nucleus and binds Pangolin (PAN). Then, the ARM/PAN complex with the help of other cofactors (LGS, Nej, Pygo and Hyx) activates the transcription of WG targets. During some patterning processes as in wing disc, Nemo can inhibit PAN and thereby controls the level of WG signalling. To study dynamically the WG signalling pathway, we define two initial states corresponding to the binding of WG ligand and to the absence of binding condition. From these two initial states, we compute the resulting stable states recapitulating the activation or the non activation of the pathway, respectively.